Reaction: O-acetyl-L-serine:thiosulfate 2-amino-2-carboxyethyltransferase
KEGG reaction R03132

Equation:
O-Acetyl-L-serine + Thiosulfate <=> S-Sulfo-L-cysteine + Acetate

Compounds:
Acetate (C00033, C2H4O2)
Thiosulfate (C00320, HS2O3)
O-Acetyl-L-serine (C00979, C5H9NO4)
S-Sulfo-L-cysteine (C05824, C3H7NO5S2)

Substrate-product pairs:
Acetate / O-Acetyl-L-serine (RC00020)
O-Acetyl-L-serine / S-Sulfo-L-cysteine (RC02876)

Pathways:
Cysteine and methionine metabolism (map00270)
Metabolic pathways (map01100)
Biosynthesis of amino acids (map01230)

Enzymes:
S-sulfo-L-cysteine synthase (O-acetyl-L-serine-dependent) (EC 2.5.1.144)
4.2.99.9 Transferred to (EC 2.5.1.47)
4.2.99.10 Transferred to (EC 2.5.1.48)

Orthologs:
S-sulfo-L-cysteine synthase (O-acetyl-L-serine-dependent) (cysM, K12339): E. coli cysM
S-sulfo-L-cysteine synthase (O-acetyl-L-serine-dependent) (CS26, K22846): Arabidopsis CS26

Cross-references:
RHEA: 30894
